Pseudomonas aeruginosa UCBPP-PA14 (BioModels MODEL2106110001): Tyrosine metabolism
Organism: Pseudomonas aeruginosa UCBPP-PA14
8 reactions and 17 genes.

- NADH + O2 + H+ + 4-Hydroxyphenylacetate => H2O + NAD + Homoprotocatechuate in the cytosol. 4 hydroxyphenylacetate 3 monooxygenase nadh (EC 1.14.14.9), encoded by hpaA and hpaC.
- O2 + Homoprotocatechuate => H+ + 5-Carboxymethyl-2-hydroxymuconic semialdehyde in the cytosol. 3 4 dihydroxyphenylacetate 2 3 dioxygenase (EC 1.13.11.15), encoded by hpcB.
- H2O + NAD + 5-Carboxymethyl-2-hydroxymuconic semialdehyde => NADH + 2 H+ + 5-Carboxymethyl-2-hydroxymuconate in the cytosol. 4 carboxy 2 hydroxymuconate 6 semialdehyde dehydrogenase (EC 1.2.1.45, 1.2.1.60), encoded by hpcC.
- O2 + FADH2 + 3-Hydroxyphenylacetate => H2O + FAD + H+ + Homoprotocatechuate in the cytosol. 3-hydroxyphenylacetate-3-monooxygenase small chain (EC 1.14.14.9), encoded by hpaA and hpaC. confusing pathway... 3-HPA vs 4-HPA into homogentisate vs homoprotocatechuate
- 2-Oxoglutarate + L-Tyrosine <=> L-Glutamate + p-hydroxyphenylpyruvate in the cytosol. Tyrosine transaminase (EC 2.6.1.1, 2.6.1.9, 2.6.1.5, 2.6.1.57), encoded by aspC or ybdL or PA14_10530 or yjiR or yfbQ or PA14_26590 or dapC.
- O2 + Homogentisate => H+ + 4-Maleylacetoacetate in the cytosol. Homogentisate:oxygen 1,2-oxidoreductase (decyclizing) (EC 1.13.11.5), encoded by hmgA.
- 4-Maleylacetoacetate <=> Fumarylacetoacetate in the cytosol. Maleylacetoacetate isomerase (EC 5.2.1.2), encoded by PA14_43110 or maiA or PA14_32650 or PA14_24830.
- H2O + Fumarylacetoacetate => H+ + Fumarate + Acetoacetate in the cytosol. Fumarylacetoacetase (EC 3.7.1.2), encoded by fahA. *JAB 04/24/14 - rewrote reaction to work in forward direction instead of rev direction only; JAB 01/28/14 - bounds seem correct according to MetaCyc

Genes: hpaA, hpaC, hpcC, PA14_43110, maiA, PA14_32650, PA14_24830, aspC, ybdL, PA14_10530, yjiR, yfbQ, PA14_26590, dapC, fahA, hmgA, hpcB